Organism: Lactobacillus delbrueckii subsp. bulgaricus (strain ATCC 11842 / DSM 20081 / BCRC 10696 / JCM 1002 / NBRC 13953 / NCIMB 11778 / NCTC 12712 / WDCM 00102 / Lb 14)

Member: tRNA (guanine-N(7)-)-methyltransferase, gene trmB (Ldb1525), UniProt Q1G997, EC 2.1.1.33
  guanosine(46) in tRNA + S-adenosyl-L-methionine = N(7)-methylguanosine(46) in tRNA + S-adenosyl-L-homocysteine [RHEA:42708]
  Evidence for the pathway: by sequence model

Pathway: N(7)-methylguanine-tRNA biosynthesis (trna modification) in Lactobacillus delbrueckii subsp. bulgaricus (strain ATCC 11842 / DSM 20081 / BCRC 10696 / JCM 1002 / NBRC 13953 / NCIMB 11778 / NCTC 12712 / WDCM 00102 / Lb 14).
